Curated chemical-gene interactions, Comparative Toxicogenomics Database
Organism: Homo sapiens

Effects on cell and tissue processes:
- the compound results in increased desensitization of G protein-coupled receptor signaling pathway by arrestin, in HEK293 Cells (PMID 34144038)
- GPR17 gene SNP inhibits the reaction [the compound results in increased desensitization of G protein-coupled receptor signaling pathway by arrestin], in HEK293 Cells (PMID 34144038)
- the compound results in increased positive regulation of calcium-mediated signaling, in HEK293 Cells (PMID 34144038)
- GPR17 gene SNP inhibits the reaction [the compound results in increased positive regulation of calcium-mediated signaling], in HEK293 Cells (PMID 34144038)
- the compound inhibits the reaction [Colforsin results in increased positive regulation of cAMP-mediated signaling], in HEK293 Cells (PMID 34144038)
- the compound results in increased positive regulation of cAMP-mediated signaling, in HEK293 Cells (PMID 34144038)
- GPR17 gene SNP inhibits the reaction [the compound inhibits the reaction [Colforsin results in increased positive regulation of cAMP-mediated signaling]], in HEK293 Cells (PMID 34144038)
- GPR17 gene SNP inhibits the reaction [the compound results in increased positive regulation of cAMP-mediated signaling], in HEK293 Cells (PMID 34144038)

Compound: 2-carboxy-4,6-dichloro-(1H)-indole-3-propanoic acid (MeSH C000588735)
